Metanephrine
Rattus norvegicus, Comparative Toxicogenomics Database, MeSH D008676

Interactions in context:
- [COMT protein results in increased methylation of Epinephrine] which results in increased abundance of Metanephrine (PMID 10064789, 8821542)
- Tolcapone inhibits the reaction [[COMT protein results in increased methylation of Epinephrine] which results in increased abundance of Metanephrine] (PMID 8821542)

Effects on cell and tissue processes:
- [daidzein affects epinephrine metabolic process] which results in decreased abundance of Metanephrine, in Plasma (PMID 39954026)
- [esculentoside A affects epinephrine metabolic process] which results in increased abundance of Metanephrine, in Plasma (PMID 33788351)
